Organism: Homo sapiens
Source: LOCATE, location

Members (28):
- ABCA5, CD151, CLCN3, CLCN7, DIABLO, LAMTOR2, LAMTOR3, MMD, NEK5, NPC1, PRKCZ, RAB24, RAB29, RAB9A, RAP1A, RNF128, SLC31A2, SNAP23, SNX16, SPPL2B, STARD3, STARD3NL, STX7, VPS11, VPS16, VPS18, VPS33A, VPS39

Category: late endosomes